Respiratory syncytial virus (RSV) attachment and entry

Organism: Homo sapiens
Source: Reactome R-HSA-9820960; GO: response to virus (GO:0009615)

The entry of human respiratory syncytial virus (RSV) into host cells involves attachment of the virion to the host cell surface, through interaction of viral envelope proteins with host cell attachment factors, and fusion of the viral membrane with the host cell membrane. The G glycoprotein is the attachment protein that interacts with surface molecules of the host cells, enabling the RSV virions to bind to their target cells. While the F glycoprotein may facilitate attachment, its primary function is to promote fusion of the viral and host cell membranes. The SH protein is dispensable for entry. For review, please refer to Battles and McLellan 2019.
Using human primary airway epithelial cell cultures, it was established that RSV efficiently infects the airway epithelium from the luminal surface and specifically targets ciliated airway epithelial cells. In the absence of immune response, RSV causes no obvious cytopathology (Zhang et al. 2002).
In addition to ciliated respiratory epithelial cells, RSV may infect granulocytes and cause a delay in constitutive apoptosis of neutrophils and eosinophils (Lindemans et al. 2006). RSV can also infect neonatal-specific regulatory B cells, which may contribute to high viral load and disease severity in infants (Zhivaki et al. 2017).
References, PMID: 28228284, 11991994, 30723301, 16622022

Part of: Respiratory Syncytial Virus Infection Pathway

Steps, following the curated links (steps without a link are placed after those that make their inputs):

Step 1: G protein binds CX3CR1 on host cell surface
Reaction: hRSV A virion [extracellular region] + CX3CR1 [plasma membrane] => hRSV A virion:CX3CR1 [plasma membrane]
Positive regulators: HSPGs [plasma membrane]
During the initial infection steps, G protein of the respiratory syncytial virus (RSV) acts as the main attachment factor. The G protein possesses a CX3C motif (amino acid residues 182-186 of G protein), present in the natural ligand of the host CX3CR1 receptor, fractalkine, which enables G protein binding to the CX3CR1 receptor (Tripp et al. 2001, Chirkova et al. 2015). Mutations in the CX3C motif of G protein attenuate RSV infection in cotton rats and primary human airway epithelial cells (Ha et al. 2019). In pediatric lung, CX3CR1 was found to be expressed at both mRNA and protein levels in epithelial cells that line the airways. The epithelial cells of the upper airways in pediatric patients also expressed CX3CR1. Infection of primary pediatric human lung epithelial (PHLE) cells by RSV was impaired when PHLE cells were pre-incubated with an anti-CX3CR1 antibody (Anderson et al. 2020). More specifically, CX3CR1was shown to be expressed in the motile cilia of differentiated human airway epithelial cells, where it co-localizes with RSV particles (Jeong et al. 2015; Johnson et al. 2015). CX3CR1 was also shown to be the main human RSV receptor in cotton rats (Green et al. 2021). While RSV is infective in the absence of G protein, the attachment to host cells and viral replication are significantly reduced (Jeong et al. 2015). In a mouse model, antibodies that block interaction between G protein and CX3CR1 reduce lung RSV titers and lung inflammation (Zhang et al. 2010; Johnson et al. 2015). CX3CR1 is expressed in ciliated cells of the primary human airway epithelium culture (HAEC), with expression level varying between cells and between individual HAECs (Chirkova et al. 2015). CX3CR1 enables RSV to infect neonatal-specific regulatory B cells, which may contribute to high viral load and disease severity in infants (Zhivaki et al. 2017).
Besides binding to CX3CR1, G protein also binds to glycosaminoglycans (GAGs), such as heparan sulfate (HS), unbranched disaccharide polymers linked to extracellular portion of transmembrane proteins, known as heparan sulfate proteoglycans (HSPGs), on the host cell surface (Tripp et al. 2001). While GAGs were shown to be important for in vitro infection of cultured host cells, it is unknown how important they are for infection of RSV target cells in vivo (Zhang et al. 2002, Chirkova et al. 2015; Johnson et al. 2015), as heparan sulfate is not detectable on the surface of ciliated airway epithelial cells (Johnson et al. 2015).
In addition to being involved in the viral entry into ciliated epithelial cells of the airways, association of RSV with CX3CR1 is likely involved in immune response to RSV, including innate immune response to RSV infection (Johnson et al. 2011). CX3CR1-positive cells of the immune system are a major component of the cytotoxic response to RSV infection, and the CX3C motif of the viral G protein may reduce the antiviral T cell response to RSV infection (Harcourt et al. 2006). In the unsuccessful formalin-inactivated RSV vaccine that led to enhanced pulmonary disease after live RSV infection, the enhanced secondary inflammatory response was dependent on the presence of CX3C motif in the G protein (Haynes et al. 2003). G protein binding to CX3CR1 is associated with reduced leukocyte migration and chemotaxis, as shown in human peripheral blood mononuclear cells (Tripp et al, 2001; Chirkova et al, 2013), mouse bronchoalveolar, mediastinal lymph node and spleen leukocytes (Harcourt et al, 2006), as well as suppression of cilium-related genes and induction of nucleolin expression (Anderson et al, 2021). A common polymorphism in CX3CR1, CX3CR1 T280M, decreases affinity of CX3CR1 for its ligand fractalkine and is associated with an increased risk of severe RSV bronchiolitis in children (Amanatidou et al. 2006). While mast cells express CX3CR1, they are not efficiently infected by RSV and RSV does not efficiently induce their degranulation unless RSV-infected airway epithelial cells are present (Shirato and Taguchi 2009).
Where:
  hRSV A virion = complex of 10 p-SH pentamer, Matrix lattice-enclosed hRSV A nucleocapsid, 480 F trimer, 48 Mature G
  p-SH pentamer = complex of 5 p-SH
  p-SH: with O4'-phospho-L-tyrosine
  Matrix lattice-enclosed hRSV A nucleocapsid = complex of hRSV A nucleocapsid:Packaged RdRP:p-M2-1, 1085 p-M dimer
  hRSV A nucleocapsid:Packaged RdRP:p-M2-1 = complex of 209 RdRP:p-M2-1, hRSV A nucleocapsid
  RdRP:p-M2-1 = complex of P tetramer:L, p-M2-1 tetramer
  P tetramer:L = complex of L:Mg2+, P tetramer
  L:Mg2+ = complex of Nascent L, Mg2+
  P tetramer = complex of 4 p-P
  p-P: with O-phospho-L-serine at 54, O-phospho-L-serine at 116, O-phospho-L-serine at 117, O-phospho-L-serine at 119, O-phospho-L-serine at 156, O-phospho-L-serine at 232, O-phospho-L-serine at 237, O-phospho-L-threonine at 108
  p-M2-1 tetramer = complex of 4 p-M2-1:Zn2+
  p-M2-1:Zn2+ = complex of p-M2-1, Zn2+
  p-M2-1: with O-phospho-L-serine at 58, O-phospho-L-serine at 61
  hRSV A nucleocapsid = complex of 129 Protein N decamer, 80 Protein N hendecamer, hRSV A genomic (-)ssRNA (KT992094)
  Protein N decamer = complex of 10 N(1-391)
  Protein N hendecamer = complex of 11 N(1-391)
  p-M dimer = complex of 2 Protein M
  Protein M: with O-phospho-L-serine at 95, O-phospho-L-threonine at 205
  F trimer = complex of 3 F subunit
  F subunit: with N-glycosylated residue at 500, N-palmitoyl-L-cysteine at 550, half cystine at 439, half cystine at 212
  Mature G: with N-glycosylated residue, N-palmitoyl-L-cysteine, O-glycosyl-L-threonine, O-glucosyl-L-serine
  hRSV A virion:CX3CR1 = complex of hRSV A virion, CX3CR1
  HSPGs = any of HS(1)-PGs, HS(2)-PGs, HS(3)-PGs, HS(4)-PGs, HS(5)-PGs, HS/HPIN-PGs
  HS(1)-PGs = any of HS(1)-AGRN, HS(1)-GPC1, HS(1)-GPC2, HS(1)-GPC3, HS(1)-GPC4, HS(1)-GPC5, HS(1)-GPC6, HS(1)-HSPG2, HS(1)-SDC1, HS(1)-SDC2, HS(1)-SDC3, HS(1)-SDC4
  HS(1)-AGRN: with O-xylosyl-L-serine
  HS(1)-GPC1: with O-xylosyl-L-serine
  HS(1)-GPC2: with O-xylosyl-L-serine
  HS(1)-GPC3: with O-xylosyl-L-serine
  HS(1)-GPC4: with O-xylosyl-L-serine
  HS(1)-GPC5: with O-xylosyl-L-serine
  HS(1)-GPC6: with O-xylosyl-L-serine
  HS(1)-HSPG2: with O-xylosyl-L-serine
  HS(1)-SDC1: with O-xylosyl-L-serine
  HS(1)-SDC2: with O-xylosyl-L-serine
  HS(1)-SDC3: with O-xylosyl-L-serine
  HS(1)-SDC4: with O-xylosyl-L-serine
  HS(2)-PGs = any of HS(2)-AGRN, HS(2)-GPC1, HS(2)-GPC2, HS(2)-GPC3, HS(2)-GPC4, HS(2)-GPC5, HS(2)-GPC6, HS(2)-HSPG2, HS(2)-SDC1, HS(2)-SDC2, HS(2)-SDC3, HS(2)-SDC4
  HS(2)-AGRN: with O-xylosyl-L-serine
  HS(2)-GPC1: with O-xylosyl-L-serine
  HS(2)-GPC2: with O-xylosyl-L-serine
  HS(2)-GPC3: with O-xylosyl-L-serine
  HS(2)-GPC4: with O-xylosyl-L-serine
  HS(2)-GPC5: with O-xylosyl-L-serine
  HS(2)-GPC6: with O-xylosyl-L-serine
  HS(2)-HSPG2: with O-xylosyl-L-serine
  HS(2)-SDC1: with O-xylosyl-L-serine
  HS(2)-SDC2: with O-xylosyl-L-serine
  HS(2)-SDC3: with O-xylosyl-L-serine
  HS(2)-SDC4: with O-xylosyl-L-serine
  HS(3)-PGs = any of HS(3)-AGRN, HS(3)-GPC1, HS(3)-GPC2, HS(3)-GPC3, HS(3)-GPC4, HS(3)-GPC5, HS(3)-GPC6, HS(3)-HSPG2, HS(3)-SDC1, HS(3)-SDC2, HS(3)-SDC3, HS(3)-SDC4
  HS(3)-AGRN: with O-xylosyl-L-serine
  HS(3)-GPC1: with O-xylosyl-L-serine
  HS(3)-GPC2: with O-xylosyl-L-serine
  HS(3)-GPC3: with O-xylosyl-L-serine
  HS(3)-GPC4: with O-xylosyl-L-serine
  HS(3)-GPC5: with O-xylosyl-L-serine
  HS(3)-GPC6: with O-xylosyl-L-serine
  HS(3)-HSPG2: with O-xylosyl-L-serine
  HS(3)-SDC1: with O-xylosyl-L-serine
  HS(3)-SDC2: with O-xylosyl-L-serine
  HS(3)-SDC3: with O-xylosyl-L-serine
  HS(3)-SDC4: with O-xylosyl-L-serine
  HS(4)-PGs = any of HS(4)-AGRN, HS(4)-GPC1, HS(4)-GPC2, HS(4)-GPC3, HS(4)-GPC4, HS(4)-GPC5, HS(4)-GPC6, HS(4)-HSPG2, HS(4)-SDC1, HS(4)-SDC2, HS(4)-SDC3, HS(4)-SDC4
  HS(4)-AGRN: with O-xylosyl-L-serine
  HS(4)-GPC1: with O-xylosyl-L-serine
  HS(4)-GPC2: with O-xylosyl-L-serine
  HS(4)-GPC3: with O-xylosyl-L-serine
  HS(4)-GPC4: with O-xylosyl-L-serine
  HS(4)-GPC5: with O-xylosyl-L-serine
  HS(4)-GPC6: with O-xylosyl-L-serine
  HS(4)-HSPG2: with O-xylosyl-L-serine
  HS(4)-SDC1: with O-xylosyl-L-serine
  HS(4)-SDC2: with O-xylosyl-L-serine
  HS(4)-SDC3: with O-xylosyl-L-serine
  HS(4)-SDC4: with O-xylosyl-L-serine
  HS(5)-PGs = any of HS(5)-AGRN, HS(5)-GPC1, HS(5)-GPC2, HS(5)-GPC3, HS(5)-GPC4, HS(5)-GPC5, HS(5)-GPC6, HS(5)-HSPG2, HS(5)-SDC1, HS(5)-SDC2, HS(5)-SDC3, HS(5)-SDC4
  HS(5)-AGRN: with O-xylosyl-L-serine
  HS(5)-GPC1: with O-xylosyl-L-serine
  HS(5)-GPC2: with O-xylosyl-L-serine
  HS(5)-GPC3: with O-xylosyl-L-serine
  HS(5)-GPC4: with O-xylosyl-L-serine
  HS(5)-GPC5: with O-xylosyl-L-serine
  HS(5)-GPC6: with O-xylosyl-L-serine
  HS(5)-HSPG2: with O-xylosyl-L-serine
  HS(5)-SDC1: with O-xylosyl-L-serine
  HS(5)-SDC2: with O-xylosyl-L-serine
  HS(5)-SDC3: with O-xylosyl-L-serine
  HS(5)-SDC4: with O-xylosyl-L-serine
  HS/HPIN-PGs = any of HS(6)-AGRN, HS(6)-GPC1, HS(6)-GPC2, HS(6)-GPC3, HS(6)-GPC4, HS(6)-GPC5, HS(6)-GPC6, HS(6)-HSPG2, HS(6)-SDC1, HS(6)-SDC2, HS(6)-SDC3, HS(6)-SDC4
  HS(6)-AGRN: with O-xylosyl-L-serine
  HS(6)-GPC1: with O-xylosyl-L-serine
  HS(6)-GPC2: with O-xylosyl-L-serine
  HS(6)-GPC3: with O-xylosyl-L-serine
  HS(6)-GPC4: with O-xylosyl-L-serine
  HS(6)-GPC5: with O-xylosyl-L-serine
  HS(6)-GPC6: with O-xylosyl-L-serine
  HS(6)-HSPG2: with O-xylosyl-L-serine
  HS(6)-SDC1: with O-xylosyl-L-serine
  HS(6)-SDC2: with O-xylosyl-L-serine
  HS(6)-SDC3: with O-xylosyl-L-serine
  HS(6)-SDC4: with O-xylosyl-L-serine
References, PMID: 26297201, 28228284, 26658574, 16645504, 34037420, 22330646, 31726465, 12941892, 26107373, 16424189, 11477410, 31330970, 24089561, 33731455, 19195674, 19864390
Next: step 2

Step 2: F protein binds NCL on host cell surface
Reaction: hRSV A virion:CX3CR1 + Nucleolin => hRSV A virion:CX3CR1:NCL
Location: plasma membrane
The F protein at the envelope of the respiratory syncytial virus (RSV) binds to NCL (nucleolin) presented on the apical surface of host cells. The RSV infection rate decreases when the RSV preparation is pre-incubated with soluble NCL, when host cells are pre-treated with an anti-NCL antibody, or when NCL level in host cells is knocked down by RNAi. NCL thus serves as an RSV entry co-receptor (Tayyari et al. 2011). NCL is predominantly a nuclear protein. Binding of the G-protein of RSV to the CX3CR1 receptor expressed on the surface of normal human bronchial epithelial (NHBE) cells has been shown to induce downstream signaling that results in changes in gene expression. For example, NCL is upregulated and cilium-associated genes including CC2D2A and CFAP221 (PCDP1) are downregulated (Anderson et al. 2021). F protein has been reported to bind to Insulin-like growth factor receptor 1 (IGFR1), which triggers a signaling cascade that activates Protein kinase C-zeta (PRKCZ). Activated PRKCZ promotes relocalization of NCL from the nucleus to the plasma membrane, where it can bind to the F protein and act as a co-receptor for RSV entry into the host cell (Griffiths et al. 2020). NCL has been reported to be a direct substrate of PRKCZ (Zhou et al. 1997), but this relationship has not been further investigated. Extranuclear NCL, including plasma membrane-associated NCL, undergoes glycosylation (Carpentier et al. 2005, Aldi et al. 2009; Losfeld et al. 2009; Losfeld et al. 2011), but it is uncertain what role this plays in trafficking to the plasma membrane and RSV binding. Binding of ligands to the plasma membrane-associated NCL may induce Ca2+ entry into the cells (Losfeld et al. 2009). The glycine arginine rich (GAR) domain of NCL is involved in regulation of subcellular localization of NCL via protein-protein interactions with a kinesin light chain, which may regulate NCL trafficking, and via protein-protein interactions with plasma membrane components (Doron-Mandel et al. 2021).
The role of NCL in the entry of RSV, other viruses, and bacteria is reviewed in Tonello et al. 2022.
Where:
  hRSV A virion:CX3CR1:NCL = complex of Nucleolin, hRSV A virion:CX3CR1
References, PMID: 35503380, 15823039, 19023103, 21575138, 29427996, 33731455, 32494007, 9388266, 34515347, 19026635, 21841784
Next: step 3, step 5

Step 3: hRSV A enters host cell through macropinocytosis
Reaction: hRSV A virion:CX3CR1:NCL [plasma membrane] => hRSV A virion:CX3CR1:NCL [macropinosome membrane]
Positive regulators: GGC-RAB5 [macropinosome membrane] | (EGFR,IGF1R) [plasma membrane]
The study of human respiratory syncytial virus (RSV) A entry into HeLa and A549 cells using fluorescence microscopy and quantitative FACS assays has shown that, after attachment, RSV rapidly enters host cells by an actin-dependent process with characteristics of macropinocytosis. Findings are similar when primary bronchial epithelial cells are used (Krzyzaniak et al. 2013). Macropinocytosis requires activation of receptor tyrosine kinases (RTKs). The only RTK activated in experiments with HeLa and A549 cells is EGFR, and EGFR inhibitors block RSV entry (Krzyzaniak et al. 2013). EGFR has been reported to interact with the F protein of some RSV strains (Currier et al. 2016). However, in the airway epithelium, EGFR is mainly expressed in basal cells while the RTK IGF1R has been shown to be the binding partner for the F protein in the hRSV A2 strain and is required for RSV entry into ciliated epithelial cells of the airways (Griffiths et al. 2020). Protein kinase C signaling appears to be important for macropinocytosis-mediated entry of RSV (Krzyzaniak et al. 2013). Protein kinase C zeta (PRKCZ) has been shown to be activated downstream of IGF1R and seems to be important for RSV entry as it increases the concentration of the F protein binding partner, NCL, at the surface of ciliated airway epithelium (Griffiths et al. 2020). NCL has been reported to be involved in promotion of macropinocytosis (Reyes-Reyes et al. 2010; Reyes-Reyes et al. 2015). Other host cell factors implicated in RSV macropinocytosis are PI3K, RAC1 and CDC42 GTPases, PAK1 kinase - downstream effector of RAC1 and CDC42, myosin II - PAK1 target, Na+/H+ exchangers, and RAB5 macropinosome marker (Krzyzaniak et al. 2013).
Where:
  GGC-RAB5 = any of GGC-RAB5A, GGC-RAB5B, GGC-RAB5C
  GGC-RAB5A: with S-geranylgeranyl-L-cysteine at 212, S-geranylgeranyl-L-cysteine at 213
  GGC-RAB5B: with S-geranylgeranyl-L-cysteine at 212, S-geranylgeranyl-L-cysteine at 213
  GGC-RAB5C: with S-geranylgeranyl-L-cysteine at 213, S-geranylgeranyl-L-cysteine at 214
  (EGFR,IGF1R) = any of EGFR, IGF1R
  IGF1R = complex of 2 IGF1R(31-736), 2 IGF1R(741-1367)
References, PMID: 27152417, 20861190, 32494007, 25911416, 23593008
Next: step 4

Step 4: Release of hRSV A nucleocapsid from macropinosome
Reaction: hRSV A virion:CX3CR1:NCL [macropinosome membrane] => hRSV A nucleocapsid [cytosol] + Mature G:CX3CR1 [macropinosome membrane] + 47 Mature G [macropinosome membrane] + 10 p-SH pentamer [macropinosome membrane] + RdRP:p-M2-1 [cytosol] + F trimer:NCL [macropinosome membrane] + 1085 M dimer [cytosol] + 479 F trimer [macropinosome membrane]
Positive regulators: Furin [macropinosome membrane]
Similar to endosomes, macropinosomes gradually acidify, acquiring RAB5 followed by RAB7 before fusing with endolysosomes. Human respiratory syncytial virus (RSV) A co-localizes with RAB5-positive macropinosomes and depends on the GTPase activity of RAB5 for infection of host cells, but not on the activity of RAB7. Co-localization of RSV with RAB7 was only observed when RAB5 was defective, and full maturation of macropinosomes was not required for RSV infection, indicating that the RSV membrane fuses with the macropinosome membrane during maturation of RAB5-positive macropinosomes, releasing the ribonucleocapsid (RNP) into the cytosol of the host cell (Krzyzaniak et al. 2013). RAB5C was independently shown to be important for RSV infection (Li et al. 2020), supporting the involvement of RAB5-positive macropinosomes. The release of RSV from RAB5-positive macropinosomes requires the activity of FURIN-like convertase that cleaves the mature F protein (F1-F2 peptide), releasing a glycosylated peptide of 27 amino acids (p27) to allow the fusion of the viral membrane with the macropinosomes membrane (Krzyzaniak et al. 2013). FURIN-mediated cleavage of F1-F2 mature form of F protein with the release of glycosylated p27 fragment was previously reported to be needed for RSV-mediated syncytia formation (Zimmer et al. 2001)
Where:
  Mature G:CX3CR1 = complex of Mature G, CX3CR1
  F trimer:NCL = complex of Nucleolin, F trimer
  M dimer = complex of 2 Nascent M
References, PMID: 32102886, 11418598, 23593008

Step 5: hRSV A enters host cell through membrane fusion
Reaction: hRSV A virion:CX3CR1:NCL [plasma membrane] => 10 p-SH pentamer [plasma membrane] + hRSV A nucleocapsid [cytosol] + F trimer:NCL [plasma membrane] + 479 F trimer [plasma membrane] + Mature G:CX3CR1 [plasma membrane] + 209 RdRP:p-M2-1 [cytosol] + 47 Mature G [plasma membrane] + 1085 M dimer [cytosol]
After attachment, the ribonucleocapsid of the human respiratory syncytial virus (RSV) A , the virus enters the host cell through release of the ribonucleocapsid into the cytosol. RSV entry into the host cell by direct fusion of the viral membrane and the plasma membrane is a route consistent with the established entry of the family Paramyxoviridae, closely related to the RSV's Pneumoviridae family, and is supported by studies that showed RSV host cell entry to be pH-independent and insensitive to lysosome acidification (Srinivasakumar et al. 1991; Kahn et al. 1999).
References, PMID: 1906550, 9927576

Step 6: F inhibitors bind F on RSV virion
Reaction: RSV F inhibitors + hRSV A virion => F inhibitors:RSV virion
Location: extracellular region
Several F inhibitors bind the hRSV A fusion (F) protein on the virion and prevent F from initiating viral fusion with the cell membrane, abolishing viral entry. The monoclonal antibody palivizumab was approved in 1998 and is recommended as prophylactic treatment for infants at high risk for RSV due to conditions such as prematurity or other medical problems, including heart or lung diseases. It is administered once per month during the RSV high-risk season (September to November) and reduces the risk of infection by half, having minor side effects (reviewed by Wang et al., 2011).
Nirsevimab is the second monoclonal antibody for preventing respiratory syncytial virus lower respiratory tract disease. It was approved in 2023 for prophylaxis in neonates and infants during their first RSV season. It is administered as a 1-dose intramuscular injection shortly before or during the RSV season since it has an extended half-life (Jones et al., 2023). However, the CDC recommends nirsevimab as prophylaxis for older people with increased risk (CDC, 2023).
The nanobody ALX-0171 (Gontivimab) was designed as an inhalation to target the F protein. It showed antiviral effects in hospitalized RSV-Infected infants but no consistent differences in clinical outcome measures (NCT02979431); a second trial was terminated early because of the lack of clinical efficacy (NCT03418571). Further development of ALX-0171 was stopped by the producing company (Lowensteyn & Bont, 2020).
The small molecule F inhibitor rilematovir showed a reduction of time to resolution of key RSV symptoms in a phase 2b trial (Nilsson et al., 2023).
Sisunatovir (RV521) is a small molecule investigated in two phase 2 trials and showed safety and efficacy (NCT04267822, NCT04225897). However, the producing company withdrew the product due to strategic considerations (Cockerill et al., 2021).
Ziresovir was safe and efficient in a phase 3 trial treating infants hospitalized with RSV (NCT04231968; Zheng et al., 2019; reviewed in Langedijk & Bond, 2021). China's National Medical Products Administration granted it priority review status in December 2022.
Where:
  RSV F inhibitors = any of gontivimab (472419397), nirsevimab (472418861), palivizumab (472423423), rilematovir, sisunatovir, ziresovir
  rilematovir = Rilematovir [PubChem Compound:118892432]
  sisunatovir = Sisunatovir [PubChem Compound:132016492]
  ziresovir = Ziresovir [PubChem Compound:71262247]
  F inhibitors:RSV virion = complex of RSV F inhibitors, hRSV A virion
References, PMID: 21281564, 37438492, 31194544, 37616235, 37422079, 31915814, 33729773

Step 7: RSV F binds TLR4:LY96:CD14
Reaction: TLR4:LY96 [plasma membrane] + hRSV A virion [extracellular region] + CD14 [extracellular region] => TLR4:LY96:CD14:RSV A virion [plasma membrane]
Respiratory syncytial virus (RSV) fusion glycoprotein (F) is synthesized as an inactive precursor that is proteolytically cleaved into covalently linked F2 and F1 polypeptides to become fusion competent (González-Reyes et al. 2001). The N-terminal fragment of F1, which includes the fusion peptide, interacts with human lymphocyte antigen 96 (LY96 or MD2), a co-receptor of Toll-like receptor 4 (TLR4) (Rallabhandi et al. 2012).
This Reactome event shows interaction between the virion-bound F protein and the host TLR4:MD2 complex leading to the production of pro-inflammatory cytokines via the MyD88-dependent or independent pathways.
Multiple lines of evidence indicate that F protein binding activates TLR4 signaling, although the precise mechanism is not known (Kurt-Jones et al. 2000; Rallabhandi et al. 2012). Yuan et al. 2018 showed colocalization of RSV (strain Long) F protein with TLR4 but a decrease of TLR4 expression after infection. Increased TLR4 expression upon RSV infection has also been reported (Monick et al. 2003; Gagro et al. 2004). The consensus is also lacking with respect to which form of F protein (virion-associated or purified protein) activates TLR4 signaling (Rallabhandi P et al. 2012; Marr and Turvey 2012; Lizundia et al. 2008).
Functional TLR4 signaling is required to mount an immune response against RSV. Polymorphisms in the TLR4 and CD14 genes have been associated with severity of RSV infection (Tal et al. 2004; Inoue et al. 2007). Lack of CD14 function leads to impaired TLR4-mediated immune responses in human peripheral blood mononuclear cells (PBMCs) in response to viral F (Kurt-Jones et al. 2000; Besteman et al. 2022), and the CD14-deficient patients develop recurrent RSV bronchiolitis (Besteman et al. 2022). TLR4 knockout mice show persistent RSV infection, impaired cytotoxicity of NK cells, decreased pulmonary CD14+ cell infiltration (Haynes et al. 2001) and reduced expression of inflammatory cytokines (Kurt-Jones et al. 2000; Haynes et al. 2001). Macrophages from LY96-deficient mice fail to express interleukin 1β (IL-1β) upon F protein treatment (Rallabhandi P et al. 2012). Intact TLR4/MyD88 signaling is required for optimal RSV immune response in mice and protection against RSV (Cyr et al. 2009). Intense TLR4 signaling can result in a more severe disease. The interaction of the RSV F protein with TLR4 receptor on the surface of neutrophils may promote release of neutrophil extracellular traps, which may exacerbate inflammation of the airways (Funchal et al. 2015). MEG3 lncRNA, which suppresses TLR4 signaling, has a protective effect against RSV disease severity (Tao et al. 2018). RSV infection can lead to increased TLR4 expression (Monick et al. 2003; Gagro et al. 2004). Increased level of TLR4 may sensitize airway epithelium to bacterial endotoxin LPS (lipopolysaccharide), leading to exacerbated airway inflammation (Monick et al. 2003), possibly through LPS-induced IL6 production in RSV-infected epithelial cells (Xie et al. 2009). In infected infants, LPS exposure and TLR4 genotype influence disease phenotypes (Caballero et al. 2015).
It is unlikely that the binding of F protein to the TLR4 receptor complex contributes to RSV entry into host cells or that the activation of TLR4 signaling requires viral internalization. While a mouse study has shown that TLR4/Myd88/p38 MAPK signaling cascade may aid in viral internalization (Marchant et al. 2010), other studies have not confirmed this. RSV-mediated, TLR4-dependent NF-kappa-B activation in alveolar macrophages is independent of viral replication (Haeberle et al. 2002). RSV can infect B lymphocytes, but this infection and upregulation of B lymphocyte activation markers is independent of TLR4 (Rico et al. 2010). Infection of macrophages by RSV is TLR4-independent, but differentiation of RSV-infected macrophages into so-called alternatively activated macrophages is dependent on TLR4 signaling (Shirey et al. 2010; Nikonova et al. 2018).
Where:
  TLR4:LY96 = complex of 2xN4GlycoAsn-LY96, 2xN4GlycoAsn-TLR4
  2xN4GlycoAsn-LY96: with N4-glycosyl-L-asparagine at 26, N4-glycosyl-L-asparagine at 114
  2xN4GlycoAsn-TLR4: with N4-glycosyl-L-asparagine at 526, N4-glycosyl-L-asparagine at 575
  CD14 = any of CD14(20-345), GPI-N345-CD14
  GPI-N345-CD14: with N-asparaginyl-glycosylphosphatidylinositolethanolamine at 345
  TLR4:LY96:CD14:RSV A virion = complex of TLR4:LY96, hRSV A virion, CD14
References, PMID: 17471431, 25555213, 20404812, 18948841, 14565959, 18669608, 14738455, 12402188, 20702616, 22872782, 29257348, 25856628, 35429403, 11062499, 11602714, 15048726, 29427996, 15143473, 30713767, 11493675, 19013492, 20362337, 22535679

Genes (26): 472418861, 472419397, 472423423, AGRN, CD14, CX3CR1, EGFR, FURIN, GPC1, GPC2, GPC3, GPC4, GPC5, GPC6, HSPG2, IGF1R, LY96, NUCLEOLIN, RAB5A, RAB5B, RAB5C, SDC1, SDC2, SDC3, SDC4, TLR4
Human respiratory syncytial virus A2 genes: F, G, L, M, M2-1, N, P, SH
Human respiratory syncytial virus A genes: KT992094